Curated chemical-gene interactions, Comparative Toxicogenomics Database
Organism: Danio rerio

The compound results in increased expression of mRNA:
- cyp1a (PMID 28186253)

The compound results in increased expression of protein:
- cyp1a (PMID 29094189)

Interactions in context:
- the compound binds to and results in increased activity of AHR1A protein (PMID 28186253)
- the compound binds to and results in increased activity of AHR1B protein (PMID 28186253)
- the compound binds to and results in increased activity of AHR2 protein (PMID 28186253)

Effects on cell and tissue processes:
- [the compound affects larval behavior] which affects chemosensory behavior (PMID 29094189)
- the compound affects larval behavior (PMID 29094189)
- [the compound affects larval behavior] which affects optomotor response (PMID 29094189)
- the compound affects regulation of embryonic development, in Embryo, Nonmammalian (PMID 28186253)

Compound: 1-nitropyrene (MeSH C032668)
